SMA2 (SGD:S000004531)
GO-CAM causal activity model. Organism: Saccharomyces cerevisiae S288C.

Annotated activities:
- SMA2 acts in ascospore-type prospore membrane formation [PMID 11470404]
- SMA2 acts in spore membrane bending pathway [PMID 18756268]
- SMA2 has no recorded molecular function [GO_REF:0000015]
Other statements:
- SMA2 (located in cytoplasm) [PMID 17298976]
- SMA2 (located in fungal-type vacuole membrane) [PMID 26928762]
- SMA2 (located in fungal-type vacuole) [PMID 26928762]
- SMA2 (located in prospore membrane) [PMID 24390141]